Ortholog: translation initiation factor 3 subunit M
KEGG ortholog K15030
Symbol: EIF3M

Functional classification:
KEGG Orthology (KO) > Brite Hierarchies > Protein families: genetic information processing > Translation factors
Translation factors > Eukaryotic type > Initiation factors > eIF-3

Genes in model organisms:
Homo sapiens (human): EIF3M
Mus musculus (house mouse): Eif3m
Drosophila melanogaster (fruit fly): eIF3m
Caenorhabditis elegans (nematode): cif-1
Arabidopsis thaliana (thale cress): AT3G02200, AT5G15610
Rattus norvegicus (rat): Eif3m
Danio rerio (zebrafish): eif3m, zgc:114126
Schizosaccharomyces pombe (fission yeast): tif313
Oryza sativa japonica (Japanese rice): 4334895

Cross-references:
GO: 0003743

References:
Damoc E et al. Structural characterization of the human eukaryotic initiation factor 3 protein complex by mass spectrometry. Mol Cell Proteomics 6:1135-46 (2007) PMID:17322308
Luke-Glaser S et al. CIF-1, a shared subunit of the COP9/signalosome and eukaryotic initiation factor 3 complexes, regulates MEL-26 levels in the Caenorhabditis elegans embryo. Mol Cell Biol 27:4526-40 (2007) PMID:17403899
